Zur regulon
Leifsonia xyli subsp. xyli str. CTCB07, RegPrecise 3

Biological process: Zinc homeostasis
Effector: Zinc ion, (Zn2+)
Regulator family: FUR
Regulator locus tag: Lxx25010
Regulog: Zur - Actinobacteria
Regulator type: Transcription factor
Regulation mode: repressor
Size: 5 genes in 2 operons
Method: comparative genomics reconstruction; positions are relative to the first gene's start codon

Regulated operons:
- rpmJ2. Site: TAATGATAATCTTTCTCAGTA at -34 (score 5.4). Genes: rpmJ2 (Lxx20595): 50S ribosomal protein L36.
- znuA-znuC-znuB-zur. Site: TTTTGACAATCATTATCAACA at -86 (score 5.6). Genes: znuA (Lxx25040): Zinc ABC transporter, periplasmic-binding protein ZnuA; znuC (Lxx25025): Zinc ABC transporter, ATP-binding protein ZnuC; znuB (Lxx25020): Zinc ABC transporter, inner membrane permease protein ZnuB; zur (Lxx25010): Zinc uptake regulation protein Zur.
